A compound

Properties
* Formula: C20H34O
* Exact mass: 290.2610
* Mol weight: 290.48

Classification
* Lipids > PR  Prenol lipids > PR01 Isoprenoids > PR0104 C20 isoprenoids (diterpenes) > PR010403 Labdane and halimane diterpenoids

This compound is (13S)-Isotuberculosinol.
KEGG compound C19964

Cross-references
* PubChem: 135626430
